EC 3.4.11.3: cystinyl aminopeptidase

Other names: cystine aminopeptidase; cystyl-aminopeptidase; oxytocinase
Class: Hydrolases (EC 3.-.-.-) > Acting on peptide bonds (peptidases) (EC 3.4.-.-) > Aminopeptidases (EC 3.4.11.-)
Reaction catalysed:
- Release of an N-terminal amino acid, Cys-|-Xaa-, in which the half-cystine residue is involved in a disulfide loop, notably in oxytocin or vasopressin. Hydrolysis rates on a range of aminoacyl arylamides exceed that for the cystinyl derivative, however
Comments:
- Belongs to peptidase family M1.
Cofactors recorded on its proteins: Zn(2+) (3)

Swiss-Prot proteins (3 in 3 organisms):
- Homo sapiens (Human): LNPEP (Q9UIQ6)
- Mus musculus (Mouse): Lnpep (Q8C129)
- Rattus norvegicus (Rat): Lnpep (P97629)
